octopamine biosynthesis

Source: MetaCyc pathway diagram

Processes:
1. H+ + tyr => CO2 + tyramine
   catalysed by: tyrosine decarboxylase; tyrosine decarboxylase 2; dopa decarboxylase / tyrosine decarboxylase; MfnA (needs or is activated by PLP) (inhibited by hydroxylamine, o-methylhydroxylamine); tyrosine decarboxylase / dopa decarboxylase
2. H+ + L-ascorbate + O2 + tyramine => octopamine + H2O + L-dehydro-ascorbate
   catalysed by: tyramine β-monooxygenase

Identifier: PWY-7297
